Type: protein
Organism: Homo sapiens

Targets:
[this protein] up-regulates Angiogenesis (phenotype) (indirect). PMID 17326328, PMID 16301830
[this protein] up-regulates FLT1 by binding. PMID 14704231
[this protein] up-regulates KDR by binding. PMID 17658244
[this protein] increases the expression of DLL4 by transcriptional regulation (indirect). PMID 22426001

Regulator: VEGFA
Identifier: P15692
Protein name: Vascular endothelial growth factor A, long form